Measured equilibrium constants and enthalpies of enzyme-catalysed reactions
L-arginine(aq) + H2O(l) = L-ornithine(aq) + urea(aq)
  Tewari Y.B.; Kishore N.K.; Margolis S.A.; Goldberg R.N.; Shibatani T.; J. Chem. Thermodyn. 25 293 (1993). Method: calorimetry. Buffer: phosphate.
  - ΔH -21.83 kJ/mol, T 298.15 K, pH 6.47
  - ΔH -21.51 kJ/mol, T 298.15 K, pH 6.94
  - ΔH -21.22 kJ/mol, T 298.15 K, pH 7.46
  - ΔH -21.15 kJ/mol, T 298.15 K, pH 7.67
  - ΔH -21.53 kJ/mol, T 298.15 K, pH 7.79
  - ΔH -21.31 kJ/mol, T 298.15 K, pH 7.83
  - ΔH -20.94 kJ/mol, T 298.15 K, pH 7.94
  - ΔH -21.01 kJ/mol, T 298.15 K, pH 8.27
  - ΔH -21.47 kJ/mol, T 304.65 K, pH 7.87
  - ΔH -22.03 kJ/mol, T 310.25 K, pH 7.86
L-arginine(aq) + H2O(l) = L-ornithine(aq) + urea(aq)
  Liang Y.; Wang C.; Wu D.; Qu S.; Thermochim. Acta; 268 27 (1995). Method: calorimetry. Buffer: diethylbarbiturate.
  - ΔH -17.8 kJ/mol, T 298.15 K, pH 9.4
L-arginine(aq) + H2O(l) = L-ornithine(aq) + urea(aq)
  Liu J.-S.; Zeng X.-C.; Tian A.-M.; Deng Y.; Thermochim. Acta; 253 275 (1995). Method: calorimetry. Buffer: glycine + NaOH.
  - ΔH -18.1 kJ/mol, T 298.15 K, pH 9.5

Thermodynamics of the reactions of arginase (EC 3.5.3.1), NIST TECRDB.